AC protocol
Mus musculus, Comparative Toxicogenomics Database, MeSH C038334

Effects on cell and tissue processes:
- AC protocol results in increased apoptotic process, in Connective Tissue Cells, Cell Line, Tumor (PMID 32846153)
- retinol palmitate inhibits the reaction [AC protocol results in increased apoptotic process], in Connective Tissue Cells, Cell Line, Tumor (PMID 32846153)
- AC protocol results in decreased cellular metabolic process, in Connective Tissue Cells, Cell Line, Tumor (PMID 32846153)
- retinol palmitate inhibits the reaction [AC protocol results in decreased cellular metabolic process], in Connective Tissue Cells, Cell Line, Tumor (PMID 32846153)
- AC protocol results in increased cellular response to DNA damage stimulus, in Blood (PMID 32846153)
- retinol palmitate inhibits the reaction [AC protocol results in increased cellular response to DNA damage stimulus], in Blood (PMID 32846153)
- AC protocol results in increased micronucleus organization, in Connective Tissue Cells, Cell Line, Tumor (PMID 32846153)
- AC protocol results in increased necrotic cell death, in Connective Tissue Cells, Cell Line, Tumor (PMID 32846153)
- retinol palmitate inhibits the reaction [AC protocol results in increased necrotic cell death], in Connective Tissue Cells, Cell Line, Tumor (PMID 32846153)
